Arabidopsis thaliana: enzymatic reactions outside pathways, EC 4.3

Source: AraCyc

Reactions:
- D-serine => pyruvate + ammonium (EC 4.3.1.18; DSERDEAM-RXN)
   enzyme: serine racemase, encoded by AT4G11640; evidence: PMID 16483618. Note: A cDNA clone was isolated from Arabidopsis thaliana and recombinantly expressed in E.coli. The functional protein encoded was shown to be a serine racemase. Specific activities of racemization of L-serine to D-serine and dehydration of L-serine to pyruvate were demonstrated, indicating that it is a bifunctional enzyme [PMID 16483618]
- an α-(γ-L-glutamyl)-L-amino acid => an L-amino acid + 5-oxo-L-proline (EC 4.3.2.9; GAMMA-GLUTAMYLCYCLOTRANSFERASE-RXN)
   enzyme: gamma-glutamylcyclotransferase, encoded by AT5G26220
- ε-(γ-L-glutamyl)-L-lysine => L-lysine + 5-oxo-L-proline (EC 4.3.2.8; RXN-19023)
   enzyme: gamma-glutamylamine cyclotransferase, encoded by AT5G46720, AT3G02910
- a 5-formiminotetrahydrofolate + 2 H+ <=> ammonium + a 5,10-methenyltetrahydrofolate (EC 4.3.1.4; 4.3.1.4-RXN)
   enzyme: formimidoyltetrahydrofolate cyclodeaminase, encoded by AT2G20830
